Activation of MT1/MT2 to Protect Testes and Leydig Cells against Cisplatin-Induced Oxidative Stress through the SIRT1/Nrf2 Signaling Pathway
Activation of MT1/MT2 to Protect Testes and Leydig Cells against Cisplatin-Induced Oxidative Stress through the SIRT1/Nrf2 Signaling Pathway. Junqiang Zhang, et al. Cells. 2022 May;11(10):1690. PMC9139217, F12

Schematic diagram illustrating the mechanism by which melatonin regulates the SIRT1/Nrf2 pathway through the melatonin receptors (MT1/MT2).

Candidate Mus musculus genes, from OCR of the figure and alias matching: Mt2, Mt1, Sirt1, Sod1
